Pathway figure: Diagram for molecular mechanism
Paper: Thal protects against paraquat‐induced lung injury through a microRNA‐141/HDAC6/IκBα‐NF‐κB axis in rat and cell models. Fenshuang Zheng, et al. Basic Clin Pharmacol Toxicol. 2021 Feb;128(2):334-347. PMC7894280, Figure 6

Caption: A diagram for molecular mechanism. Thalidomide increases miR‐141 expression to inhibit HDAC6 expression and inactivate the IκBα‐NF‐κB signalling pathway, reducing inflammatory cytokine secretion (IL‐6 and TNF‐α), oxidative stress (ROS and MDA), fibrosis (bFGF), and cell apoptosis (Bax/Bcl‐2) in lung tissues in a rat model with PQ‐induced lung injury
